Endoribonuclease GhoS (ghoS, b4128, UniProt P0AF61)

Organism: Escherichia coli K-12 MG1655
EC: 3.1.-.-
General function: transcription, DNA-templated
Specific function: Antitoxin component of a type V toxin-antitoxin (TA) module. Neutralizes the toxic effects of toxin GhoT by digesting ghoT transcripts in a sequence-specific manner (PubMed:22941047). In concert with GhoT is involved in reducing cell growth during antibacterial stress (PubMed:24373067). Overexpression leads to transcript level reduction of 20 other mRNAs involved in purine or pyrimidine synthesis and transport. Not seen to bind its own promoter DNA (PubMed:22941047).

Gene Ontology:
Function: endoribonuclease activity; regulation of transcription, DNA-templated; RNA phosphodiester bond hydrolysis, endonucleolytic; transcription, DNA-templated